Pathway figure: Global view of Pathway – Disease system (P-D) network; Bipartite graph representing the pathways as central nodes coloured and sized by their connectivity to peripheral nodes of disease system at organ level
Paper: Systems pharmacology based approach to investigate the in-vivo therapeutic efficacy of Albizia lebbeck (L.) in experimental model of Parkinson’s disease. Uzma Saleem, et al. BMC Complement Altern Med. 2019;19:352. PMC6896792, F8

Caption: Global view of Pathway – Disease system (P-D) network; Bipartite graph representing the pathways as central nodes coloured and sized by their connectivity to peripheral nodes of disease system at organ level. Higher degree of connectivity is implied as big red node as compare to small green node with lower degree of connectivity
